# Coenzyme transport and metabolism

Organism: Bacteria and Archaea
Source: COG database 2024

Orthologous groups:
- HemL: Glutamate-1-semialdehyde aminotransferase (COG0001)
- CysG: Uroporphyrinogen-III methylase (siroheme synthase) (COG0007)
- YqgV: Thiamin-binding stress-response protein YqgV, UPF0045 family (COG0011)
- NadB: Aspartate oxidase (COG0029)
- UbiD: 3-polyprenyl-4-hydroxybenzoate decarboxylase (COG0043)
- RibE: 6,7-dimethyl-8-ribityllumazine synthase (Riboflavin synthase beta chain) (COG0054)
- NadK: NAD kinase (COG0061)
- LplA: Lipoate-protein ligase A (COG0095)
- RibB: 3,4-dihydroxy-2-butanone 4-phosphate synthase (COG0108)
- CyoE: Polyprenyltransferase (heme O synthase) (COG0109)
- SerA: Phosphoglycerate dehydrogenase or related dehydrogenase (COG0111)
- HemB: Delta-aminolevulinic acid dehydratase, porphobilinogen synthase (COG0113)
- RibD1: Riboflavin biosynthesis protein RibD, pyrimidine deaminase domain (COG0117)
- BioD: Dethiobiotin synthetase (COG0132)
- IspA: Geranylgeranyl pyrophosphate synthase (COG0142)
- BioF: 7-keto-8-aminopelargonate synthetase or related enzyme (COG0156)
- NadC: Nicotinate-nucleotide pyrophosphorylase (COG0157)
- BioA: Adenosylmethionine-8-amino-7-oxononanoate aminotransferase (COG0161)
- UbiX: Flavin prenyltransferase UbiX (COG0163)
- NadE: NH3-dependent NAD+ synthetase (COG0171)
- HemC: Porphobilinogen deaminase (COG0181)
- FolD: 5,10-methylene-tetrahydrofolate dehydrogenase/Methenyl tetrahydrofolate cyclohydrolase (COG0190)
- MetK: S-adenosylmethionine synthetase (COG0192)
- RibF: FAD synthase (COG0196)
- FAU1: 5-formyltetrahydrofolate cyclo-ligase (COG0212)
- PdxS: Pyridoxal 5'-phosphate synthase subunit PdxS (COG0214)
- CoaE: Dephospho-CoA kinase (COG0237)
- PdxH: Pyridoxine/pyridoxamine 5'-phosphate oxidase (COG0259)
- FolA: Dihydrofolate reductase (COG0262)
- HemH: Protoheme ferro-lyase (ferrochelatase) (COG0276)
- FolC: Folylpolyglutamate synthase/Dihydropteroate synthase (COG0285)
- FolP: Dihydropteroate synthase (COG0294)
- ThiI: Adenylyl- and sulfurtransferase ThiI (thiamine and tRNA 4-thiouridine biosynthesis) (COG0301)
- FolE: GTP cyclohydrolase I (COG0302)
- MoeA: Molybdopterin Mo-transferase (molybdopterin biosynthesis) (COG0303)
- RibC: Riboflavin synthase alpha chain (COG0307)
- PdxT: Pyridoxal 5'-phosphate synthase subunit PdxT (glutamine amidotransferase) (COG0311)
- MoaE: Molybdopterin synthase catalytic subunit MoaE (COG0314)
- MoaC: Molybdenum cofactor biosynthesis enzyme MoaC (COG0315)
- LipA: Lipoate synthase (COG0320)
- LipB: Lipoate-protein ligase B (lipoyltransferase) (COG0321)
- YggS: Pyridoxal 5'-phosphate homeostasis protein YggS, UPF0001 family (COG0325)
- NIF3: Putative GTP cyclohydrolase 1 type 2, NIF3 family (COG0327)
- BirA2: Biotin-protein ligase (COG0340)
- ThiD: Hydroxymethylpyrimidine/phosphomethylpyrimidine kinase (COG0351)
- ThiE: Thiamine monophosphate synthase (COG0352)
- CobS: Cobalamin synthase CobS (adenosylcobinamide-GDP ribazoletransferase) (COG0368)
- HemA: Glutamyl-tRNA reductase (COG0373)
- NadA: Quinolinate synthase (COG0379)
- UbiA: 4-hydroxybenzoate polyprenyltransferase (COG0382)
- HemE: Uroporphyrinogen-III decarboxylase HemE (COG0407)
- HemF: Coproporphyrinogen-III oxidase HemH, oxygen-dependent (COG0408)
- PanB: Ketopantoate hydroxymethyltransferase (COG0413)
- PanC: Panthothenate synthetase (COG0414)
- ThiC: 4-amino-2-methyl-5-hydroxymethylpyrimidine (HMP) synthase ThiC (COG0422)
- YjbQ: Thiamin phosphate synthase YjbQ, UPF0047 family (COG0432)
- Cdr: Coenzyme A disulfide reductase or related oxidoreductase, NAD(P)H-disulfide oxidoreductase family (COG0446)
- MenB: 1,4-Dihydroxy-2-naphthoyl-CoA synthase (COG0447)
- CoaBC: Phosphopantothenoylcysteine synthetase/decarboxylase CoaBC (COG0452)
- ThiF: Molybdopterin or thiamine biosynthesis adenylyltransferase (COG0476)
- SAM1: S-adenosylhomocysteine hydrolase (COG0499)
- BioB: Biotin synthase or related enzyme (COG0502)
- CotS: Thiamine kinase or a related kinase (COG0510)
- MoaB: Molybdopterin adenylyltransferase MoaB/MogA (COG0521)
- Mcr1: NAD(P)H-flavin reductase (COG0543)
- Cof: Hydroxymethylpyrimidine pyrophosphatase and other HAD family phosphatases (COG0561)
- MenH: 2-succinyl-6-hydroxy-2,4-cyclohexadiene-1-carboxylate synthase MenH/undecaprenyl monophosphate-sugar esterase UshA/YqjL (COG0596)
- QueE: Organic radical activating enzyme, includes 7-carboxy-7-deazaguanine synthase NrdG/QueE (COG0602)
- ThiL: Thiamine monophosphate kinase (COG0611)
- EcfT: ECF-type transporter transmembrane protein EcfT (COG0619)
- HemN: Coproporphyrinogen-III oxidase HemN  (oxygen-independent) or related Fe-S oxidoreductase (COG0635)
- UbiH: 2-polyprenyl-6-methoxyphenol hydroxylase and related FAD-dependent oxidoreductases (COG0654)
- AarF: Predicted protein kinase regulating ubiquinone biosynthesis, AarF/ABC1/UbiB family (COG0661)
- PdxI: Pyridoxal reductase PdxI or related oxidoreductase, aldo/keto reductase family (COG0667)
- CoaD: Phosphopantetheine adenylyltransferase (COG0669)
- QueD: 6-pyruvoyl-tetrahydropterin synthase (COG0720)
- MobA: Molybdopterin-guanine dinucleotide biosynthesis protein A (COG0746)
- FolK: 7,8-dihydro-6-hydroxymethylpterin pyrophosphokinase (folate biosynthesis) (COG0801)
- RibA: GTP cyclohydrolase II (COG0807)
- TenA: Aminopyrimidine aminohydrolase TenA (thiamine salvage pathway) (COG0819)
- PanD: Aspartate 1-decarboxylase (COG0853)
- PdxJ: Pyridoxine 5'-phosphate synthase PdxJ (COG0854)
- CobJ: Precorrin-3B methylase (COG1010)
- YigB: FMN and 5-amino-6-(5-phospho-D-ribitylamino)uracil phosphatase YigB, HAD superfamily (riboflavin biosynthesis) (COG1011)
- CAB4: Phosphopantetheine adenylyltransferase (COG1019)
- NadM: Nicotinamide mononucleotide adenylyltransferase (COG1056)
- NadD: Nicotinate-nucleotide adenylyltransferase NadD (COG1057)
- ThiH: 2-iminoacetate synthase ThiH/Menaquinone biosynthesis enzymes MqnC and MqnE (COG1060)
- CoaA: Pantothenate kinase (COG1072)
- Dxs: Deoxyxylulose-5-phosphate synthase (COG1154)
- MenD: 2-succinyl-5-enolpyruvyl-6-hydroxy-3-cyclohexene-1-carboxylate synthase (COG1165)
- MenF: Isochorismate synthase EntC (COG1169)
- HemY: Protoporphyrinogen oxidase HemY/PPOX (COG1232)
- PhnP: Phosphoribosyl 1,2-cyclic phosphate phosphodiesterase (COG1235)
- ChlI: Mg-chelatase subunit ChlI (COG1239)
- BioY: Biotin transporter BioY (COG1268)
- CbiB: Cobalamin biosynthesis protein CobD/CbiB (COG1270)
- PncA: Nicotinamidase-related amidase (COG1335)
- Rfk: Archaeal CTP-dependent riboflavin kinase (COG1339)
- NifH/CfbC: Nitrogenase ATPase subunit NifH/coenzyme F430 biosynthesis subunit CfbC (COG1348)
- ArfB: Creatinine amidohydrolase/FAPy deformylase (formamide hydrolase) (COG1402)
- BioW: Pimeloyl-CoA synthetase (COG1424)
- MqnA: Chorismate dehydratase (menaquinone biosynthesis, futalosine pathway) (COG1427)
- CobN: Cobalamin biosynthesis protein CobN, Mg-chelatase (COG1429)
- MenC: O-succinylbenzoate synthase (COG1441)
- FolE2: GTP cyclohydrolase FolE2 (COG1469)
- ApbE: FAD:protein FMN transferase ApbE (COG1477)
- CofE: F420-0:Gamma-glutamyl ligase (F420 biosynthesis) (COG1478)
- PncB: Nicotinic acid phosphoribosyltransferase (COG1488)
- CobQ: Cobyric acid synthase (COG1492)
- CoaX: Pantothenate kinase type III (COG1521)
- FolB: Dihydroneopterin aldolase (COG1539)
- PaaK: Phenylacetate-coenzyme A ligase PaaK, adenylate-forming domain family (COG1541)
- PncC: Nicotinamide mononucleotide (NMN) deamidase PncC (COG1546)
- MfnF: Methanofuran synthetase MfnF, hydantoinase/oxoprolinase family (COG1548)
- ThiN: Thiamine pyrophosphokinase (COG1564)
- MenA: 1,4-dihydroxy-2-naphthoate polyprenyltransferase (COG1575)
- HemD: Uroporphyrinogen-III synthase (COG1587)
- CtaA: Heme A synthase (COG1612)
- FolK: 6-hydroxymethyl-7,8-dihydropterin pyrophosphokinase MptE (tetrahydrofolate and tetrahydromethanopterin biosynthesis) (COG1634)
- LarC: CTP-dependent cyclometallase, nickel-pincer nucleotide (NPN) cofactor biosynthesis (COG1641)
- CysG2: Siroheme synthase (precorrin-2 oxidase/ferrochelatase domain) (COG1648)
- aPPS: Archaeal phosphopantothenate synthetase (COG1701)
- RibC2: Archaeal riboflavin synthase (COG1731)
- MobB: Molybdopterin-guanine dinucleotide biosynthesis protein (COG1763)
- CitG: Triphosphoribosyl-dephospho-CoA synthetase (COG1767)
- CobB: Cobyrinic acid a,c-diamide synthase (COG1797)
- ComA: Phosphosulfolactate synthase, CoM biosynthesis protein A (COG1809)
- MetK2: Archaeal S-adenosylmethionine synthetase (COG1812)
- MfnD: Tyramine-glutamate ligase MfnD (methanofuran biosynthesis), ATP-grasp superfamily (COG1821)
- Archaeal pantoate kinase (COG1829)
- CbiZ: Adenosylcobinamide amidohydrolase (COG1865)
- MfnB: 4-(hydroxymethyl)-2-furancarboxaldehyde phosphate synthase MfnB (COG1891)
- PanE: Ketopantoate reductase (COG1893)
- CbiD: Cobalt-precorrin-5B methyltransferase (COG1903)
- bRFAP: Beta-ribofuranosylaminobenzene 5'-phosphate synthase (methanopterin biosynthesis) (COG1907)
- DPCK: Archaeal dephospho-CoA kinase (COG1909)
- Stereoselective (R,S)-S-adenosylmethionine hydrolase (adenosine-forming) (COG1912)
- FbiD: 2-phospho-L-lactate guanylyltransferase, coenzyme F420 biosynthesis enzyme, CobY/MobA/RfbA family (COG1920)
- SerC: Phosphoserine aminotransferase (COG1932)
- MtrH: Tetrahydromethanopterin S-methyltransferase, subunit H (COG1962)
- GDGT-MAS: Archaeal tetraether lipid synthase/C-terminal domain of the GTP 3',8'-cyclase MoaA, radical SAM superfamily (COG1964)
- MoaD: Molybdopterin synthase sulfur carrier subunit MoaD (COG1977)
- HemJ: Protoporphyrinogen oxidase HemJ (unrelated to HemG or HemY) (COG1981)
- RibD: Pyrimidine reductase, riboflavin biosynthesis (COG1985)
- ThiR: Thiamin biosynthesis enzyme, contains thiamin monophosphate synthase domain (COG1992)
- PdxA: 4-hydroxy-L-threonine phosphate dehydrogenase PdxA (COG1995)
- ThiG: Thiazole synthase ThiGH, ThiG subunit (thiamin biosynthesis) (COG2022)
- CobT: NaMN:DMB phosphoribosyltransferase (COG2038)
- ComB: Phosphosulfolactate phosphohydrolase or related enzyme (COG2045)
- MfnE: 5-(aminomethyl)-3-furanmethanol-phosphate kinase MfnE (methanofuran biosynthesis) (COG2054)
- MocA: CTP:molybdopterin cytidylyltransferase MocA (COG2068)
- CbiG: Cobalt-precorrin 5A hydrolase (COG2073)
- CobH: Precorrin-8X methylmutase CbiC/CobH (COG2082)
- CobU: Adenosyl cobinamide kinase/adenosyl cobinamide phosphate guanylyltransferase (COG2087)
- Sfp: Phosphopantetheinyl transferase (COG2091)
- PduO: Cob(II)alamin adenosyltransferase (COG2096)
- MptD: 7,8-dihydroneopterin aldolase MptD (tetrahydrofolate and tetrahydromethanopterin biosynthesis) (COG2098)
- CobK: Precorrin-6x reductase (COG2099)
- ThiS: Sulfur carrier protein ThiS/TtuB (thiamine biosynthesis, tRNA 2-thiouridylation) (COG2104)
- MqnD: 1,4-dihydroxy-6-naphtoate synthase (menaquinone biosynthesis, futalosine pathway) (COG2107)
- BtuR: ATP:corrinoid adenosyltransferase (COG2109)
- SirB: Sirohydrochlorin ferrochelatase (COG2138)
- SsuD: Flavin-dependent oxidoreductase, luciferase family (includes alkanesulfonate monooxygenase SsuD and methylene tetrahydromethanopterin reductase) (COG2141)
- ThiM: Hydroxyethylthiazole kinase, sugar kinase family (COG2145)
- YidH: Membrane protein YidH involved in molybdoenzyme production, DUF202 family (COG2149)
- PhhB: Pterin-4a-carbinolamine dehydratase (COG2154)
- UbiE: Ubiquinone/menaquinone biosynthesis C-methylase UbiE/MenG or 23S rRNA G745 methylase RmlAII or tRNA-U5 methylase TRM9 (COG2226)
- UbiG: 2-polyprenyl-3-methyl-5-hydroxy-6-metoxy-1,4-benzoquinol methylase (COG2227)
- Hpt1: Hypoxanthine phosphoribosyltransferase (COG2236)
- PdxK: Pyridoxal/pyridoxine/pyridoxamine kinase (COG2240)
- CbiE: Precorrin-6Y C5,15-methylase subunit CbiE (COG2241)
- CbiT: Precorrin-6Y C5,15-methylase subunit CbiT (COG2242)
- CobF: Precorrin-2 methylase (COG2243)
- CobY: GTP:adenosylcobinamide-phosphate guanylyltransferase (COG2266)
- HmoA: Heme-degrading monooxygenase HmoA and related ABM domain proteins (COG2329)
- NMNase: Secreted acid phosphatase/5'-nucleotidase, lipoprotein e(P4) family (COG2503)
- RibN: Riboflavin transporter RibN, EamA domain (COG2510)
- NifD/CfbD: Nitrogenase Mo-Fe protein NifD/coenzyme F430 biosynthesis subunit CfbD (COG2710)
- CobM: Precorrin-4 methylase (COG2875)
- MoaA: GTP 3',8-cyclase (molybdenum cofactor biosynthesis protein MoaA) (COG2896)
- GshA: Gamma-glutamylcysteine synthetase (COG2918)
- Coq7: Demethoxyubiquinone hydroxylase, CLK1/Coq7/Cat5 family (ubiquinone biosynthesis) (COG2941)
- UbiK: Ubiquinone biosynthesis accessory factor UbiK (COG2960)
- AbgT: p-Aminobenzoyl-glutamate transporter AbgT (COG2978)
- UbiT: Ubiquinone biosynthesis accessory factor UbiT, lipid carrier SCP2 domain (COG3154)
- UbiC: 4-hydroxybenzoate synthetase (chorismate-pyruvate lyase) (COG3161)
- UbiJ: Ubiquinone biosynthesis protein UbiJ, contains SCP2 domain (COG3165)
- NadR3: Nicotinamide riboside kinase (COG3172)
- PnuC: Nicotinamide riboside transporter PnuC (COG3201)
- RibX: N-glycosidase YbiA/RibX (riboflavin biosynthesis, damage control), NADAR superfamily (COG3236)
- Mch: Methenyltetrahydromethanopterin cyclohydrolase (COG3252)
- HemQ: Coproheme decarboxylase/chlorite dismutase (COG3253)
- GatD: Glutaminase/glutamine amidotransferase domain of CobB, CobQ, and lipid II isoglutaminyl synthase (COG3442)
- GrcA: Autonomous glycyl radical cofactor GrcA (COG3445)
- Gsh2: Gamma-glutamylcysteine synthetase (COG3572)
- MopI: Molybdopterin-binding protein MopI (COG3585)
- FmnP: Riboflavin transporter FmnP/RibU (COG3601)
- CitX: Phosphoribosyl-dephospho-CoA transferase (holo-ACP synthetase) (COG3697)
- HutX: Heme degradation regulator ChuX/HutX (COG3721)
- ThiQ: ABC-type thiamine transport system, ATPase component ThiQ (COG3840)
- ThiT: Thiamine transporter ThiT (COG3859)
- Mox: Molybdopterin oxidoreductase Fe4S4 domain, DUF1667 family (COG3862)
- HcgF: Iron-guanylylpyridinol (FeGP) cofactor biosynthesis protein HcgF, CinA family (COG4016)
- HcgC: Iron-guanylylpyridinol (FeGP) cofactor biosynthesis protein, methyltransferase HcgC (COG4017)
- HcgG: Iron-guanylylpyridinol (FeGP) cofactor biosynthesis protein, fibrillarin family (COG4018)
- HcgB: Iron-guanylylpyridinol (FeGP) cofactor biosynthesis protein HcgB, guanylyltransferase (COG4019)
- Sulfopyruvate decarboxylase, TPP-binding subunit (coenzyme M biosynthesis) (COG4032)
- McorB: Methyl coenzyme M reductase, beta subunit (COG4054)
- McorD: Methyl coenzyme M reductase, subunit D (COG4055)
- McorC: Methyl coenzyme M reductase, subunit C (COG4056)
- McorG: Methyl coenzyme M reductase, gamma subunit (COG4057)
- McorA: Methyl coenzyme M reductase, alpha subunit (COG4058)
- MtrE: Tetrahydromethanopterin S-methyltransferase, subunit E (COG4059)
- MtrD: Tetrahydromethanopterin S-methyltransferase, subunit D (COG4060)
- MtrC: Tetrahydromethanopterin S-methyltransferase, subunit C (COG4061)
- MtrB: Tetrahydromethanopterin S-methyltransferase, subunit B (COG4062)
- MtrA: Tetrahydromethanopterin S-methyltransferase, subunit A (COG4063)
- MtrG: Tetrahydromethanopterin S-methyltransferase, subunit G (COG4064)
- NnrU: Zeta-carotene isomerase/dentrification protein, Z-ISO/NnrU family (COG4094)
- NadQ: ATP-responsive regulator of NAD biosynthesis (COG4111)
- BtuD: ABC-type cobalamin transport system, ATPase component BtuD (COG4138)
- BtuC: ABC-type cobalamin transport system, permease component BtuC (COG4139)
- TbpA: ABC-type thiamine transport system, periplasmic component TbpA (COG4143)
- PanF: Na+/panthothenate symporter (COG4145)
- BtuB: Outer membrane cobalamin receptor protein BtuB (COG4206)
- MtrF: Tetrahydromethanopterin S-methyltransferase, subunit F (COG4218)
- HemP: RNA-binding regulator of hemin uptake HemP/HmuP (COG4256)
- CobT2: Cobalamin biosynthesis cobaltochelatase CobT subunit (COG4547)
- HemG: Protoporphyrinogen IX oxidase, menaquinone-dependent (flavodoxin domain) (COG4635)
- ECF-S: Membrane component of ECF-type riboflavin transportert (COG4720)
- YkoE: ABC-type thiamine/hydroxymethylpyrimidine transport system, permease component (COG4721)
- ThiW: Membrane component ThiW of ECF-type thiazole transporter (COG4732)
- EetB: Protein flavinylation system FAD exporter subunit EetB (COG4769)
- CbiK: Cobalamin biosynthesis protein CbiK, Co2+ chelatase (COG4822)
- COQ4: Ubiquinone biosynthesis protein Coq4 (COG5031)
- PanK: Pantothenate kinase (COG5146)
- HemeO: Heme oxygenase (COG5398)
- PqqC: Pyrroloquinoline quinone (PQQ) synthase PqqC, TenA/Thi4/PqqC family (COG5424)
- Ubiquinone biosynthesis protein COQ9 (COG5590)
- MttB2: Trimethylamine:corrinoid methyltransferase (COG5598)
- BchB: Light-independent protochlorophyllide reductase subunit  B, BchB (=ChlB) (COG5746)
- BchN: Light-independent protochlorophyllide reductase subunit N, BchN (=ChlN) (COG5747)
- LPOR: Light-dependent NADPH-protochlorophyllide oxidoreductase (COG5748)
- PobA: Chlorophyllide a oxygenase/letal leaf spot protein (COG5749)
- BchX: Bacteriochlorophyllide reductase subunit BchX (COG5753)
- BchY: Bacteriochlorophyllide reductase subunit BchY (COG5754)
- BchZ: Bacteriochlorophyllide reductase subunit BchZ (COG5755)
- Ycf59: Mg-protoporphyrin IX monomethyl ester cyclase BchE, aerobic (=Ycf59) (COG5759)
